Pathway figure: Model for TMPRSS2-ERG regulation of the IGF1R gene
Paper: Oncogenic fusion proteins adopt the insulin-like growth factor signaling pathway. Haim Werner, et al. Mol Cancer. 2018;17:28. PMC5817802, F3
Possible Homo sapiens genes, matched automatically to the figure's text: IGF1, ERG, AR

Caption: Model for TMPRSS2-ERG regulation of the IGF1R gene. Schematic representation of the activation of the IGF1R gene by oncogenic ERG. In prostate cancer cells expressing the chimera, androgens, acting via the androgen receptor (AR), promote transcription of the ERG oncogene. Androgen-stimulated ERG expression results from the fusion of ERG to the androgen sensitive TMPRSS2 promoter. Subsequently, ERG accumulates and transactivates the IGF1R promoter either directly or through complex protein-protein interactions with a series of DNA-binding proteins. Enhanced IGF1R gene expression leads to high levels of expression of the receptor at the cell surface, with ensuing activation by locally produced or circulating IGF1 and/or IGF2. IGF1R overexpression is a typical feature of most cancers and transformed cell lines
